Wnt9a (MGI:MGI:2446084)
Organism: Mus musculus
Type: Gene Ontology causal activity model

Annotated activities:
- Wnt9a acts causally upstream of or within embryonic skeletal system morphogenesis [mutant phenotype: PMID 16818445]
- Wnt9a acts causally upstream of or within negative regulation of programmed cell death [direct assay: PMID 19422823]
- Wnt9a acts causally upstream of or within positive regulation of cell differentiation (occurs in limb joint) [mutant phenotype: PMID 16818445]
- Wnt9a acts causally upstream of or within embryonic forelimb morphogenesis [direct assay: PMID 15371327]
- Wnt9a acts causally upstream of or within negative regulation of chondrocyte differentiation (occurs in humerus) [genetic interaction: PMID 16818445]
- Wnt9a acts causally upstream of or within anatomical structure development (results in development of radio-carpal joint) [genetic interaction: PMID 16818445]
- Wnt9a acts causally upstream of or within negative regulation of chondrocyte differentiation (occurs in limb joint) [mutant phenotype: PMID 16818445]
- Wnt9a acts causally upstream of or within obsolete negative regulation of cysteine-type endopeptidase activity [direct assay: PMID 19422823]
- Wnt9a acts causally upstream of or within canonical Wnt signaling pathway (occurs in humerus; occurs in chondrocyte) [genetic interaction: PMID 16818445]
- Wnt9a acts causally upstream of or within positive regulation of smoothened signaling pathway [mutant phenotype: PMID 16818445]
- Wnt9a acts causally upstream of or within negative regulation of cartilage development [direct assay: PMID 19047045]
- Wnt9a has protein binding; input Ifit3 [physical interaction: PMID 19422823]